SLC11A1 mutation
KEGG variant 6556v1, Homo sapiens
Type: Loss of function
Gene: SLC11A1  natural resistance-associated macrophage protein 1

Variations:
- mutations; OmimVar: 600266

Networks:
- Lysosome (nt06551)

Diseases:
- Tuberculosis (H00342)

References:
- Malik S et al. Alleles of the NRAMP1 gene are risk factors for pediatric tuberculosis disease. Proc Natl Acad Sci U S A 102:12183-8 (2005) PMID:16103355
